Organism: Solidesulfovibrio magneticus (strain ATCC 700980 / DSM 13731 / RS-1) (Desulfovibrio magneticus)

Member: Cyclic pyranopterin monophosphate synthase, gene moaC (DMR_19990), UniProt C4XRE5, EC 4.6.1.17
  (8S)-3',8-cyclo-7,8-dihydroguanosine 5'-triphosphate = cyclic pyranopterin phosphate + diphosphate [RHEA:49580]
  Evidence for the pathway: by sequence model

Pathway: molybdopterin biosynthesis (cofactor biosynthesis) in Solidesulfovibrio magneticus (strain ATCC 700980 / DSM 13731 / RS-1) (Desulfovibrio magneticus).
